Drug: Iobenguane sulfate I 123 (USAN)
KEGG drug D04559
Also called: Adreview (TN); I 123 mibg (TN)

## Properties
Formula: (C8H10IN3)2. H2SO4
Exact mass: 643.9524
Mol weight: 648.2576

## Efficacy
Diagnostic aid (adrenomedullary disorders, neuroendocrine tumors), Radioactive agent

## Classification
Anatomical Therapeutic Chemical (ATC) classification > V VARIOUS > V09 DIAGNOSTIC RADIOPHARMACEUTICALS > V09I TUMOUR DETECTION > V09IX Other diagnostic radiopharmaceuticals for tumour detection > V09IX01 Iobenguane (123I)
New drug approvals in the USA [br08319.html] > New molecular entities and new therapeutic biological products
New drug approvals in the USA, Europe and Japan [br08328.html] > Approval dates by FDA, EMA and PMDA

## Comment
detection of primary or metastatic pheochromocytoma or neuroblastoma
ATC code: V09IX01
Chemical structure group: DG01193
Product (DG01193): D01729<JP> D04559<US>

## Cross-references
CAS: 139755-80-9
PubChem: 47206403
LigandBox: D04559
